Riboflavin biosynthesis in Haemophilus influenzae (strain 86-028NP)

Class: Cofactor biosynthesis

Sub-pathway: 2-hydroxy-3-oxobutyl phosphate from D-ribulose 5-phosphate
Step 1 of 1: 3,4-dihydroxy-2-butanone 4-phosphate synthase, gene ribB (NTHI0925), UniProt Q4QMD5, EC 4.1.99.12
  D-ribulose 5-phosphate = (2S)-2-hydroxy-3-oxobutyl phosphate + formate + H(+) [RHEA:18457]
  Cofactors: Mg(2+), Mn(2+)
  Evidence for the pathway: by sequence model

Sub-pathway: 5-amino-6-(D-ribitylamino)uracil from GTP
Step 1 of 4: GTP cyclohydrolase-2, gene ribA (NTHI0309), UniProt Q4QNX8, EC 3.5.4.25
  GTP + 4 H2O = 2,5-diamino-6-hydroxy-4-(5-phosphoribosylamino)-pyrimidine + formate + 2 phosphate + 3 H(+) [RHEA:23704]
  Cofactors: Zn(2+)
  Function: Catalyzes the conversion of GTP to 2,5-diamino-6-ribosylamino-4(3H)-pyrimidinone 5'-phosphate (DARP), formate and pyrophosphate.
  Evidence for the pathway: by sequence model

Sub-pathway: riboflavin from 2-hydroxy-3-oxobutyl phosphate and 5-amino-6-(D-ribitylamino)uracil
Step 1 of 2: 6,7-dimethyl-8-ribityllumazine synthase, gene ribH (NTHI1616), UniProt Q4QKN2, EC 2.5.1.78
  (2S)-2-hydroxy-3-oxobutyl phosphate + 5-amino-6-(D-ribitylamino)uracil = 6,7-dimethyl-8-(1-D-ribityl)lumazine + phosphate + 2 H2O + H(+) [RHEA:26152]
  Function: Catalyzes the formation of 6,7-dimethyl-8-ribityllumazine by condensation of 5-amino-6-(D-ribitylamino)uracil with 3,4-dihydroxy-2-butanone 4-phosphate. This is the penultimate step in the biosynthesis of riboflavin.
  Evidence for the pathway: by sequence model
